Category: Colon Carcinoma
Organism: Homo sapiens
Source: DisGeNet, disease

Members (19):
APC, BRAF, CTNNB1, ERBB3, MAX, MLH1, MSH2, MSH6, MUTYH, PDGFRL, PIK3CA, PMS2, PPARG, PTGS1, PTPN12, PTPRJ, RAD54B, SRC, TGFBR2